Circular RNAs regulate cancer-related signaling pathways and serve as potential diagnostic biomarkers for human cancers
Circular RNAs regulate cancer-related signaling pathways and serve as potential diagnostic biomarkers for human cancers. Pranavi Garlapati, et al. Cancer Cell Int. 2021;21:317. PMC8220689, F7

CircRNAs in VEGF pathway. VEGF Pathway plays an important role in angiogenesis and tumorigenesis. There are 6 circRNAs (circ_001621/miR-578, circMYLK/miR-29a, circPVT1, hsa_circ_0000096, circPRRC2A/miR-514a-5p, and circPRRC2A/ miR-6776-5p) that are significantly overexpressed. They regulate angiogenesis via sponging miRNA
